ToxT regulon
Vibrio cholerae O395, CollecTF

Regulator gene: A5F384

Activated targets (5):
- VC0395_A0353: site CATTTTTTGCTGT at NC_009457.1:381057-381069, Beta-gal reporter assay, Copper-phenanthroline footprinting, Site directed mutagenesis [PMID:16553883 ], PMID 16553883; site TATTTTTTTAATA at NC_009457.1:381037-381049, Beta-gal reporter assay, Copper-phenanthroline footprinting, Site directed mutagenesis [PMID:16553883 ], PMID 16553883
Operon VC0395_A0368 to VC0395_A0369
  - VC0395_A0368: site AATTTTTAAAAAT at NC_009457.1:397024-397036, Beta-gal reporter assay, Copper-phenanthroline footprinting, Site directed mutagenesis, PMID 15853890; site CATTTTGTTAAAT at NC_009457.1:397039-397051, Beta-gal reporter assay, Copper-phenanthroline footprinting, Site directed mutagenesis, PMID 15853890
  - VC0395_A0369
- VC0395_A0345: site AATTTTAAGTTAA at NC_009457.1:367627-367639, Beta-gal reporter assay, Site directed mutagenesis [PMID:16291662 ], PMID 16291662; site TGTTTTTTTAATG at NC_009457.1:367649-367661, Beta-gal reporter assay, Site directed mutagenesis [PMID:16291662 ], PMID 16291662
- VC0395_A0344: site TGTTTTTTTAAAT at NC_009457.1:367589-367601, Beta-gal reporter assay, Site directed mutagenesis [PMID:16291662 ], PMID 16291662

Targets with both effects (1):
- VC0395_0512: site GATTTTTGATTTT at NC_009456.1:566251-566263, Beta-gal reporter assay, DNAse footprinting, EMSA, In-vitro transcription, PMID 11849541; site GATTTTTGATTTT at NC_009456.1:566279-566291, Beta-gal reporter assay, Copper-phenanthroline footprinting, EMSA, Site directed mutagenesis, PMID 22821976; site GATTTCAAATAAT at NC_009456.1:566293-566305, Beta-gal reporter assay, Copper-phenanthroline footprinting, EMSA, Site directed mutagenesis, PMID 22821976
